Organism: Xanthomonas oryzae pv. oryzae (strain MAFF 311018)

Sub-pathway: L-cysteine from L-serine
Step 1 of 2: Serine O-succinyltransferase, gene metX (XOO1980), UniProt Q2P3Z2, EC 2.3.1.-
  succinyl-CoA + L-serine = O-succinyl-L-serine + CoA [RHEA:52820]
  Location: Cytoplasm
  Evidence for the pathway: by sequence model

Pathway: L-cysteine biosynthesis (amino-acid biosynthesis) in Xanthomonas oryzae pv. oryzae (strain MAFF 311018).
